B4GALT6: pathway-derived functional interactions
Reactome functional interaction network. Organism: Homo sapiens.

B4GALT6 acts on [catalysis] ACAN, FMOD, KERA, LUM, OGN, OMD, PRELP.